ascorbate glutathione cycle

Organism: Arabidopsis thaliana
Source: AraCyc PMN 17

Reactions in order:
1. dehydroascorbate + 2 glutathione => L-ascorbate + glutathione disulfide (EC 1.8.5.1; 1.8.5.1-RXN)
   enzyme: glutathione dehydrogenase (ascorbate), encoded by AT1G19570, AT5G16710, AT4G08550, AT5G20500, AT1G19550, AT1G77370, AT1G75270
   follows step 4
2. 2 L-ascorbate + hydrogen peroxide + 2 H+ => 2 monodehydroascorbate radical + 2 H2O (EC 1.11.1.11; RXN-3521)
   enzyme: L-ascorbate peroxidase, encoded by AT3G09640
   enzyme: L-ascorbate peroxidase, encoded by APX1 (AT1G07890); located in cytosol. Note: The APX1 ascorbate peroxidase is predicted to be a cytosolic enzyme that plays a crucial role in reducing hydrogen peroxide levels in Arabidopsis leaves [PMID 12694594, 15608336]. In general, ascorbate peroxidases produce the monodehydroascorbate radical radical, but this can undergo spontaneous disproportionation to produce dehydroascorbate.
   follows step 3
3. monodehydroascorbate radical + NAD(P)H => L-ascorbate + NAD(P)+ + H+ (EC 1.6.5; RXN-3522)
   no enzyme is linked to this step in the database
4. 2 monodehydroascorbate radical => L-ascorbate + dehydroascorbate + 2 H+ (RXN-3523; spontaneous)
   follows step 2

Genes (21): DHAR1, DHAR3, AT4G08550, AT5G20500, AT1G19550, AT1G77370, DHAR2, APX2, APX1, GRX4, AT5G11930, CXIP2, AT4G33040, GRX480, SAPX, APX6, APX5, TAPX, APX3, TL29, MDAR1

Identifier: PWY-2261
Pathway class: Reactive Oxygen Specie Degradation
Linked pathways: L-ascorbate -> L-ascorbate biosynthesis I (plants, L-galactose pathway)
References: PMID 15012235, 12954611, 12223704, 11997377

Summary:
Supporting evidence for this pathway in Arabidopsis thaliana col: This pathway is on the list of Common Viridiplantae Pathways (CVP) generated for the COMET project, which includes pathways that are thought to be present in all or most Viridiplantae species including algae. All UPP pathways are automatically imported into databases regardless of Pathologic predictions. Summary from MetaCyc: Many metabolic processes, including respiration, photosynthetic electron transport and oxidation of glycolate in photorespiration, generate reactive oxygen species such as singleton oxygen and hydrogen peroxide. For example, the univalent reduction of dioxygen in illuminated chloroplasts produces superoxide anion radicals, which are disproportionate to hydrogen peroxide and dioxygen by the superoxide dismutase enzyme, contained in the stroma and lumen. These highly reactive compounds can damage membrane lipids and certain enzymes and thus interrupt cell function. The ascorbate-glutathione cycle performs the scavenging of hydrogen peroxide. In this cycle, L-ascorbate and glutathione transfer reducing power from NADPH to hydrogen peroxide, reducing it to water. The reduction of hydrogen peroxide is catalyzed by L-ascorbate peroxidase (cytosolic), in a reaction that generates monodehydroascorbate radical, a radical that can be reduced to ascorbate by monodehydroascorbate reductase. If not reduced rapidly, monodehydroascorbate is disproportionated into L-ascorbate and dehydroascorbate, and the latter is reduced back to L-ascorbate by dehydroascorbate reductase using glutathione as the reducing agent. The oxidized glutathione is reduced by glutathione reductase using NADPH (see glutathione-glutaredoxin redox reactions). The ascorbate-glutathione cycle presents in at least four different subcellular locations including the cytosol, chloroplast, mitochondrion and peroxisome. Studies of the Arabidopsis enzymes of the pathway show that the same set of enzymes, including L-ascorbate peroxidase (cytosolic), monodehydroascorbate reductase and glutathione reductase, are dual targeted to chloroplast and mitochondrion [PMID 12954611]. Ascorbate peroxidase is in fact the major peroxidase in spinach leaves. A similar scavenging system appears to operate in several species of cyanobacteria and Euglena.
